EC 1.2.1.79, succinate-semialdehyde dehydrogenase (NADP+) (SABIO-RK enzyme)
Other names: succinate-semialdehyde:NADP+ oxidoreductase; succinic semialdehyde dehydrogenase (NADP+); succinyl semialdehyde dehydrogenase (NADP+); succinate semialdehyde:NADP+ oxidoreductase; NADP-dependent succinate-semialdehyde dehydrogenase; GabD
Class: Oxidoreductases > Acting on the aldehyde or oxo group of donors > With NAD(+) or NADP(+) as acceptor

Reactions measured:
- H2O + NADP+ + Succinate semialdehyde <-> H+ + NADPH + Succinate
- NAD+ + H2O + Succinate semialdehyde <-> NADH + H+ + Succinate